MNXR152012: ADPribose diphosphatase

Reaction: ADP-beta-D-ribose + H2O = alpha-D-ribofuranose 5-phosphate + 2 H(+) + AMP
Mass and charge balanced.
Compounds:
- ADP-beta-D-ribose (MNXM1104545; chebi:191409), C15H23N5O14P2, charge 0, SMILES NC1=C2N=CN([C@@H]3O[C@H](COP(=O)(O)OP(=O)(O)OC[C@H]4O[C@@H](O)[C@H](O)[C@@H]4O)[C@@H](O)[C@H]3O)C2=NC=N1
- H2O (WATER; mnx:WATER), H2O, charge 0, SMILES [H]O[H]
- alpha-D-ribofuranose 5-phosphate (MNXM1363910; chebi:18189), C5H11O8P, charge 0, SMILES O=P(O)(O)OC[C@H]1O[C@H](O)[C@H](O)[C@@H]1O
- H(+) (MNXM1; mnx:PROTON), H, charge 1, SMILES [H+]
- AMP (MNXM728294; chebi:456215), C10H12N5O7P, charge -2, SMILES NC1=NC=NC2=C1N=CN2[C@@H]1O[C@H](COP(=O)([O-])[O-])[C@@H](O)[C@H]1O
EC numbers: 3.6.1.-; 3.6.1.13 (ADP-ribose diphosphatase); 3.6.1.21 (ADP-sugar diphosphatase); 3.6.1.53 (Mn(2+)-dependent ADP-ribose/CDP-alcohol diphosphatase)

The same reaction in each source database:
- BiGG ADPRDP (ADPribose diphosphatase): AMP C10H12N5O7P + 2 H+ + Alpha-D-Ribose 5-phosphate = ADPribose C15H21N5O14P2 + H2O H2O
- BiGG ADPRDP_1 (ADPribose diphosphatase): AMP C10H12N5O7P + Alpha-D-Ribose 5-phosphate = ADPribose C15H21N5O14P2 + H2O H2O
- BiGG ADPRDPm (ADPribose diphosphatase (mitochondrial)): AMP C10H12N5O7P + 2 H+ + Alpha-D-Ribose 5-phosphate = ADPribose C15H21N5O14P2 + H2O H2O
- KEGG R01054 (ADP-ribose ribophosphohydrolase): ADP-ribose + H2O <=> AMP + D-Ribose 5-phosphate
- MetaCyc RXN0-1441: ADP-D-ribose + H2O => AMP + D-ribofuranose 5-phosphate + 2 H+
- Rhea 10412: ADP-D-ribose + H2O = D-ribose 5-phosphate + AMP + 2 H(+)
- ModelSEED rxn00775 (ADP-ribose ribophosphohydrolase; ADP-ribose diphosphatase; ADP-ribose phosphohydrolase; ADP-ribose pyrophosphatase; ADPR-PPase; ADPribose diphosphatase; ADPribose pyrophosphatase; ADPribose ribophosphohydrolase; Adenosine diphosphoribose pyrophosphatase; R01054; adenosine diphosphoribose pyrophosphatase): H2O + ADPribose = AMP + 2 H+ + ribose-5-phosphate
- ModelSEED rxn14038 (ADP-ribose ribophosphohydrolase; ADP-ribose diphosphatase; ADP-ribose phosphohydrolase; ADP-ribose pyrophosphatase; ADPR-PPase; ADPribose diphosphatase; ADPribose pyrophosphatase; ADPribose ribophosphohydrolase; Adenosine diphosphoribose pyrophosphatase; R01054; adenosine diphosphoribose pyrophosphatase): H2O + ADPribose = AMP + 2 H+ + ribose-5-phosphate
- ModelSEED rxn28560 (ADP-ribose pyrophosphatase; ADP-ribose diphosphatase; ADP-ribose phosphohydrolase; ADP-ribose ribophosphohydrolase; ADPR-PPase; ADPribose diphosphatase; ADPribose pyrophosphatase; ADPribose ribophosphohydrolase; Adenosine diphosphoribose pyrophosphatase; RXN0-1441.d; adenosine diphosphoribose pyrophosphatase): H2O + ADPribose = AMP + 2 H+ + ribose-5-phosphate
